Cyasterone
KEGG compound C08816

[Properties]
* Formula: C29H44O8
* Exact mass: 520.3036
* Mol weight: 520.65

[Classification]
* Lipids > ST  Sterol lipids > ST01 Sterols > ST0104 Stigmasterols and C24-ethyl derivatives
* Phytochemical compounds > Terpenoids > Steroids > Stigmastane

[Cross-references]
* CAS: 17086-76-9
* PubChem: 11009
* LIPIDMAPS: LMST01040153
* KNApSAcK: C00003649
* NIKKAJI: J14.927F
